Oxidation and antagonism of reduced glutathione leading to mortality via acute renal failure
Homo sapiens pathway, WikiPathways WP5704
Classified as: necrosis pathway

Molecular Adverse Outcome Pathway for AOP 413, "Oxidation and antagonism of reduced glutathione leading to mortality via acute renal failure". Key Event nodes and the relationships between them are from AOP-Wiki RDF 97191db (2026-08-01); the green pathway nodes are the molecular pathways mapped to each Key Event and approved in the molAOP Builder (snapshot 2026-08-13).

Steps of the pathway (the order is not curated; it follows the arrows of the diagram):
1. KE926: Oxidation, Glutathione (To be considered with MIE) is linked to [Glutathione metabolism]
2. KE926: Oxidation, Glutathione (To be considered with MIE) -> KE1115: Increase, Reactive oxygen species
3. KE1115: Increase, Reactive oxygen species is linked to [Oxidative stress response]
4. KE1115: Increase, Reactive oxygen species is linked to [Molecular pathway for oxidative stress]
5. KE1115: Increase, Reactive oxygen species -> KE1445: Increase, Lipid peroxidation
6. KE1445: Increase, Lipid peroxidation is linked to [Ferroptosis]
7. KE1445: Increase, Lipid peroxidation -> KE1607: Increase, Necrosis
8. KE1607: Increase, Necrosis is linked to [Nanoparticle triggered regulated necrosis]
9. KE1607: Increase, Necrosis is linked to [Ferroptosis]
10. KE1607: Increase, Necrosis -> KE759: Increased, Kidney Failure
11. KE759: Increased, Kidney Failure -> KE351: Increased Mortality

Linked pathways: Oxidative stress response; Ferroptosis; Nanoparticle triggered regulated necrosis; Molecular pathway for oxidative stress; Glutathione metabolism
Notes on components:
- [Oxidative stress response]: molAOP Builder mapping: high confidence, responsive connection; assessment relationship=responsive, basis=known, specificity=includes, coverage=keysteps; approved 2026-07-29T16:51:24.933445
- [Ferroptosis]: molAOP Builder mapping: high confidence, responsive connection; assessment relationship=responsive, basis=likely, specificity=includes, coverage=keysteps; approved 2026-08-10T08:20:18.697620
- [Nanoparticle triggered regulated necrosis]: molAOP Builder mapping: medium confidence, responsive connection; assessment relationship=responsive, basis=likely, specificity=loose, coverage=keysteps; approved 2026-08-10T08:20:50.170293
- [Molecular pathway for oxidative stress]: molAOP Builder mapping: high confidence, responsive connection; assessment relationship=None, basis=None, specificity=None, coverage=None; approved 2026-03-03T08:48:46.883531
- [Glutathione metabolism]: molAOP Builder mapping: high confidence, responsive connection; assessment relationship=None, basis=None, specificity=None, coverage=None; approved 2026-03-01T12:25:30.831620
- [Ferroptosis]: molAOP Builder mapping: low confidence, responsive connection; assessment relationship=responsive, basis=possible, specificity=loose, coverage=minor; approved 2026-08-13T12:17:41.043424
References:
- Martens M et al. (2022) Providing Adverse Outcome Pathways from the AOP-Wiki in a Semantic Web Format to Increase Usability and Accessibility of the Content Appl In Vitro Toxicol. PMID 35388368
- Martens M et al. (2018) Introducing WikiPathways as a Data-Source to Support Adverse Outcome Pathways for Regulatory Risk Assessment of Chemicals and Nanomaterials Front Genet. PMID 30622555